Ortholog: aminoglycoside 3-N-acetyltransferase I
KEGG ortholog K03395
Symbol: aac3-I
EC: 2.3.1.60

[Functional classification]
  KEGG Orthology (KO) > Brite Hierarchies > Protein families: signaling and cellular processes > Antimicrobial resistance genes
  Enzymes > 2. Transferases > 2.3  Acyltransferases > 2.3.1  Transferring groups other than aminoacyl groups > 2.3.1.60  gentamicin 3-N-acetyltransferase
  Antimicrobial resistance genes > Gene variants > Aminoglycoside resistance genes > N-Acetyltransferases
  Antimicrobial resistance: KEGG signatures [br01600.html] > Signature KOs for antimicrobial resistance

[Cross-references]
  GO: 0016991

[References]
  Wohlleben W et al. On the evolution of Tn21-like multiresistance transposons: sequence analysis of the gene (aacC1) for gentamicin acetyltransferase-3-I(AAC(3)-I), another member of the Tn21-based expression cassette. Mol Gen Genet 217:202-8 (1989) PMID:2549372
